Possible Homo sapiens genes, matched automatically to the figure's text: PSMD1, AKR1B1, PAM, MSN, PSMD11, IER3, NFKB1, CD63, SDC4, ACTG1, RELA, KRT14, EMP1, ITGA5, SPHK1, MAGED2, CDKN1A, RAB31, TP53, CAPN2, PLP2, KRT15, KRT17

Caption: Transcriptional gene regulatory network in VBL-treated KB-3 cell. Triangle nodes represent four TFs AP1, NFKB1, RELA and TP53. Circle nodes refer to target genes of at least two TFs. Orange nodes refer to genes jointly regulated by TP53 and other TFs.
Paper: Transcriptomic and Functional Pathway Analysis of Human Cervical Carcinoma Cancer Cells Response to Microtubule Inhibitor. Jin Wang, et al. J Cancer. 2015;6(10):930-937. PMC4543753, F4
Pathway figure: Transcriptional gene regulatory network in VBL-treated KB-3 cell
